A lipid-related gene of Rattus norvegicus (LIPID MAPS Proteome Database).

EC Number: 1.11.1.9
Summary: a lipophilic molecule carrier in olfactory mucosa [RGD, Feb 2006]
Catalytic Activity: 2 glutathione + H(2)O(2) = glutathione disulfide + 2 H(2)O.
Similarity: Belongs to the glutathione peroxidase family
Subcellular Location: Secreted.
Tissue Specificity: Expressed in the Bowman glands.
KEGG pathways: Arachidonic acid metabolism; Glutathione metabolism; Thyroid hormone synthesis
GO function: glutathione peroxidase activity (IEA)
GO process: response to oxidative stress (IEA)
GO component: extracellular region (IEA)
Domains: Glutathione peroxidase; Glutathione peroxidase active site; Glutathione peroxidase conserved site; Thioredoxin-like fold

The entry described above is Gpx6, glutathione peroxidase 6 (Rattus norvegicus).